Mechanisms of action for therapeutic agents in treating or preventing HAE
Hereditary angioedema (HAE) in children and adolescents—a consensus on therapeutic strategies. V. Wahn, et al. Eur J Pediatr. 2012 Sep;171(9):1339-1348. PMC3419830, F1

Mechanisms of action for therapeutic agents in treating or preventing HAE. Multiple pathways are capable of complement activation and generating inflammatory mediators including complement anaphylatoxins C3a and, more important, C5a. Activation of the final complement cascade produces a membrane attack complex that produces cellular injury. Angioedema occur after tissue injury from multiple causes. Tissue injury can activate contact activation (Hageman factor or factor XII) to generate kallikrein from prekallikrein, its precursor. Kallikrein in turn generates and activates plasmin from plasminogen, and plasmin can directly activate the C1 esterase complex to initiate complement activation. Under normal circumstances, C1-INH functions to inhibit both complement activation and, to a lesser extent, modulate contact activation. In HAE-C1-INH, because of quantitative or qualitative detective C1-INH, the pathway proceeds unchecked, generating mediators that increase capillary permeability to produce angioedema. Therapeutic approaches are directed at acutely restoring C1-INH levels, inhibiting kallikrein with ecallantide, inhibiting bradykinin with icatibant, and inhibiting plasmin with the lysine analogue tranexamic acid. Attenuated androgens have been used to increase liver synthesis of C1-INH. Figure and description have been adapted from []

Automatic matches of the figure's words to Homo sapiens gene names (unchecked): PLG, C5, C3
